Organism: Homo sapiens

Ligands in cell-cell communication lists:
ALDH1A1 (Aldehyde dehydrogenase 1A1): listed by OmniPath ligrecextra
ALDH1A2 (Retinal dehydrogenase 2): listed by OmniPath ligrecextra
ALDH1A3 (Retinaldehyde dehydrogenase 3): listed by OmniPath ligrecextra

Receptor: CRABP2+RARG+RXRG